# FruR regulon

Organism: Vibrio splendidus LGP32
Source: RegPrecise 3
Regulator type: Transcription factor
Regulation mode: repressor
Size: 4 genes in 2 operons
Method: comparative genomics reconstruction; positions are relative to the first gene's start codon

Regulated operons:
Operon fruR
  Sites: GCTGAATCGGTTCAGC at -139 (score 5.2); GCTGAATCCTTTCAGC at 50 (score 5.1); ACTGAATCGATTCAGC at 72 (score 5.2)
  fruR (VS_II1031): Fructose operon transcriptional regulator FruR, LacI family
Operon fruB-fruK-fruA
  Sites: GCTGAATCGATTCAGT at -320 (score 5.6); GCTGAAAGGATTCAGC at -298 (score 5.2); GCTGAACCGATTCAGC at -109 (score 5.1)
  fruB (VS_II1032): Fructose-specific phosphocarrier protein HPr (EC 2.7.1.69) / PTS system, fructose-specific IIA component (EC 2.7.1.69)
  fruK (VS_II1033): 1-phosphofructokinase (EC 2.7.1.56)
  fruA (VS_II1034): PTS system, fructose-specific IIB component (EC 2.7.1.69) / PTS system, fructose-specific IIC component (EC 2.7.1.69)

Biological process: Fructose utilization
Effector: Fructose-1-phosphate; Fructose-1,6-diphosphate
Regulator family: LacI
Regulator locus tag: VS_II1031
Regulog: FruR - Vibrionales
